odad2 (ZFIN:ZDB-GENE-100316-7)
GO-CAM causal activity model. Organism: Danio rerio.

Annotated activities:
- odad2 acts causally upstream of or within determination of heart left/right asymmetry [mutant phenotype: PMID 23849778]